beta protocadherin
Organism: Homo sapiens
Source: Almen2009, functional category of intercellular communication
Parent category: cell adhesion

Members (16):
PCDHB1, PCDHB10, PCDHB11, PCDHB12, PCDHB13, PCDHB14, PCDHB15, PCDHB16, PCDHB2, PCDHB3, PCDHB4, PCDHB5, PCDHB6, PCDHB7, PCDHB8, PCDHB9